7-cyano-7-deazaguanine biosynthesis in Dechloromonas aromatica (strain RCB)

Class: Purine metabolism

Member: 7-cyano-7-deazaguanine synthase, gene queC (Daro_4042), UniProt Q478G3, EC 6.3.4.20
  7-carboxy-7-carbaguanine + NH4(+) + 2 ATP => 7-cyano-7-carbaguanine + 2 AMP + 2 diphosphate + 2 H(+) [RHEA:27982]
  7-carboxy-7-carbaguanine + ATP + H(+) => 7-carboxyadenylyl-7-carbaguanine + diphosphate [RHEA:85175]
  7-carboxyadenylyl-7-carbaguanine + NH4(+) => 7-amido-7-carbaguanine + AMP + 2 H(+) [RHEA:85179]
  7-amido-7-carbaguanine + ATP => 7-iminomethyladenylyl-7-carbaguanine + diphosphate [RHEA:85183]
  7-iminomethyladenylyl-7-carbaguanine => 7-cyano-7-carbaguanine + AMP + H(+) [RHEA:85187]
  Cofactors: Zn(2+)
  Function: Catalyzes the ATP-dependent conversion of 7-carboxy-7-deazaguanine (CDG) to 7-cyano-7-deazaguanine (preQ(0)).
  Evidence for the pathway: by sequence model
